MNXR167538: reaction in the MetaNetX namespace

Reaction: N-(acetyl)-sphing-4-enine (MNXM1107513) + 1-hexadecanoyl-2-(5Z,8Z,11Z,14Z-eicosatetraenoyl)-sn-glycero-3-phosphoethanolamine (MNXM71428) = 1-(5Z,8Z,11Z,14Z)-eicosatetraenoyl-N-(acetyl)-sphing-4-enine (MNXM146037) + 1-hexadecanoyl-sn-glycero-3-phosphoethanolamine (MNXM32511)
Mass and charge balanced.

The same reaction in each source database:
- Rhea 38839: 1-hexadecanoyl-2-(5Z,8Z,11Z,14Z-eicosatetraenoyl)-sn-glycero-3-phosphoethanolamine + N-(acetyl)-sphing-4-enine = 1-(5Z,8Z,11Z,14Z)-eicosatetraenoyl-N-(acetyl)-sphing-4-enine + 1-hexadecanoyl-sn-glycero-3-phosphoethanolamine
